1-(beta-naphthylmethyl)-6,7-dihydroxy-1,2,3,4-tetra-hydroisoquinoline
Mus musculus, Comparative Toxicogenomics Database, MeSH C495109

Interactions in context:
- 1-(beta-naphthylmethyl)-6,7-dihydroxy-1,2,3,4-tetra-hydroisoquinoline inhibits the reaction [[Lipopolysaccharides co-treated with IFNG protein] results in increased activity of RELA protein] (PMID 11961057)
- 1-(beta-naphthylmethyl)-6,7-dihydroxy-1,2,3,4-tetra-hydroisoquinoline inhibits the reaction [[Lipopolysaccharides co-treated with IFNG protein] results in increased expression of NOS2 mRNA] (PMID 11961057)
